Curated chemical-gene interactions, Comparative Toxicogenomics Database
Organism: Anolis carolinensis

The compound results in increased activity of protein:
- TRPA1 (PMID 22791718)

Compound: Acrolein (MeSH D000171)
